# kinesin family member 18A
KEGG ortholog K10401
Symbol: KIF18A

Pathways
Motor proteins (map04814)

Functional classification
KEGG Orthology (KO) > Brite Hierarchies > Protein families: signaling and cellular processes > Cytoskeleton proteins
Cytoskeleton proteins > Eukaryotic cytoskeleton proteins > Microtubules > Tubulin-binding proteins > Kinesins

Genes in model organisms
Homo sapiens (human): KIF18A
Mus musculus (house mouse): Kif18a
Drosophila melanogaster (fruit fly): Klp67A
Saccharomyces cerevisiae (budding yeast): KIP3
Rattus norvegicus (rat): Kif18a
Danio rerio (zebrafish): kif18a
Schizosaccharomyces pombe (fission yeast): klp5

Cross-references
GO: 0003777

References
Mayr MI et al. The human kinesin Kif18A is a motile microtubule depolymerase essential for chromosome congression. Curr Biol 17:488-98 (2007) doi:10.1016/j.cub.2007.02.036
